Bromuconazole: biotransformation pathway (enviPath, EAWAG-SOIL)

The rate of degradation of the a.s. was calculated using non linear single first order regression. The DT50 were 329 and 1028 days at 22°C Two metabolites detected by TLC and HPLC analyses were found at low level in both soils: 0.5-0.6% and 0.7- 1.0% at day 120, respectively for M2 and M3. An attempt to identify them using HPLC/MS has not been successful. Mineralization accounts for 4.4-1.3% AR at day 120. Bound residues account for 17.6-10.2% AR at day 120. Further analysis of the bound residues at day 92, 181 and 365 showed that 3.11-13.31%, 3.21-14.46% and 1.27- 3.25% of the applied radioactivity was associated with the humin (irreversibly bound), fulvic acid and humic acid fractions, respectively. Additional study with higher treatment rate  The radio-HPLC analyses of the first soil (Péage de Roussillon) showed the presence of 9 metabolites accounting for 0.86% AR. The following compounds were identified by HPLC-MS : one impurity present in the dosing solution (LS880226), one artefact due to the extraction solvent (LS860976), 2 metabolites (RPA401527, LS860551). Other compounds could not be identified. Through hydrolytic reaction, the hydroxylated compound (LS860551) is formed from one a.s. diastereoisomer (LS850646), to form LS860364 (not identified in this study). This compound is easily oxidized to a possible hydroxyperoxy compound further converted to the lactone (RPA 401527). Some CO2 originating from the phenyl ring was also identified. Study on varying moisture, dose rate and soil viability The degradation of bromuconazole is very limited in this experiment with incubation under aerobic conditions at 20°C. There was no definite trend in breakdown. Minor differences in metabolites pattern were observed between the different incubation conditions. 27 degradates were detected at levels between 0.5% and 5.2% each of the applied dose, up to 20 being found in one system. 7 metabolites (LS-860551, LS-860550, LS-802050, LS-870353/ LS-861590, LS-861019 and LS- 860976) have been confirmed by LC-MS . Minor differences in metabolites pattern were observed between the different incubation conditions. The metabolite M2 reached a maximum level of 4.2% AR at day 100. The metabolite M6 was tentatively assigned as a compound of MWt. 257
The metabolite M8 is confirmed as being LS-802050 (not detected in this experiment)
The metabolite M9 would be formed of two peaks, tentatively identified as LS-870353 and LS-861590
The metabolites M10 and M15 have been tentatively identified as the two diastereoisomers of a monochlorophenyl synthetic impurity.
Metabolites M11 and M13 have been tentatively identified as methylated diastereoisomers of LS-860551 and LS-860550, artifacts due to extraction with methanol.
Metabolites M12 and M14 have been tentatively identified as the two diastereoisomers of a monochlorophenyl synthetic impurity. The mineralization reached a maximum level of 1-2% AR after 100 days under aerobic conditions (normal and reduced dose). Bound residue level was 5-9% AR after 100 days under aerobic conditions.